Smarcc2 (MGI:MGI:1915344)
GO-CAM causal activity model. Organism: Mus musculus.

Annotated activities:
- Smarcc2 has chromatin binding; input Tle1; occurs in neural stem cell [PMID 23643363]
- Smarcc2 has chromatin binding; input Eomes; occurs in neural stem cell [PMID 23643363]
- Smarcc2 has chromatin binding; input Cux1; occurs in neural stem cell [PMID 23643363]
- Smarcc2 acts causally upstream of or within regulation of transcription by RNA polymerase II (part of forebrain neuron fate commitment; occurs in retinal ganglion cell) [PMID 23643363]
- Smarcc2 acts causally upstream of or within negative regulation of transcription by RNA polymerase II (occurs in retinal ganglion cell) [PMID 23643363]
- Smarcc2 has protein binding; input Eya1 [PMID 22513373]
- Smarcc2 has protein binding; input Six1 [PMID 22513373]
Other statements:
- Smarcc2 (part of SWI/SNF complex) [PMID 23643363]
- Smarcc2 (part of SWI/SNF superfamily-type complex (part of head)) [PMID 24335282]
- Smarcc2 (part of SWI/SNF superfamily-type complex (part of heart)) [PMID 24335282]
- Smarcc2 (part of SWI/SNF superfamily-type complex (part of trunk)) [PMID 24335282]
- Smarcc2 (part of SWI/SNF superfamily-type complex) [PMID 12368262]
- Smarcc2 (part of nBAF complex) [PMID 23785148]
- Smarcc2 (part of npBAF complex) [PMID 23785148]